2-heptyl-4(1H)-quinolone synthase
EC 2.3.1.230
Class: Transferases > Acyltransferases > Transferring groups other than aminoacyl groups
Systematic name: octanoyl-CoA:(2-aminobenzoyl)acetate octanoyltransferase
Also called: pqsBC (gene names); malonyl-CoA:anthraniloyl-CoA C-acetyltransferase (decarboxylating)

## Reaction
- octanoyl-CoA + (2-aminobenzoyl)acetate = 2-heptyl-4-quinolone + CoA + CO2 + H2O (overall reaction)
- (1a) octanoyl-CoA + L-cysteinyl-[PqsC protein] = S-octanoyl-L-cysteinyl-[PqsC protein] + CoA
- (1b) S-octanoyl-L-cysteinyl-[PqsC protein] + (2-aminobenzoyl)acetate = 1-(2-aminophenyl)decane-1,3-dione + CO2 + L-cysteinyl-[PqsC protein]
- (1c) 1-(2-aminophenyl)decane-1,3-dione = 2-heptyl-4-quinolone + H2O

## Reactions in KEGG
- 3-Oxodecanoate + Anthraniloyl-CoA <=> CoA + 2-Heptyl-4(1H)-quinolone + CO2 + H2O (R10589)
- Octanoyl-CoA + L-Cysteinyl-protein <=> S-Octanoyl-L-cysteinyl-protein + CoA (R10590)
- S-Octanoyl-L-cysteinyl-protein + (2-Aminobenzoyl)acetate <=> 1-(2-Aminophenyl)decane-1,3-dione + CO2 + L-Cysteinyl-protein (R11589)
- 1-(2-Aminophenyl)decane-1,3-dione <=> 2-Heptyl-4(1H)-quinolone + H2O (R11590)

## Substrates
- octanoyl-CoA; (2-aminobenzoyl)acetate; L-cysteinyl-[PqsC protein]; S-octanoyl-L-cysteinyl-[PqsC protein]; 1-(2-aminophenyl)decane-1,3-dione

## Products
- 2-heptyl-4-quinolone; CoA; CO2; H2O; S-octanoyl-L-cysteinyl-[PqsC protein]; 1-(2-aminophenyl)decane-1,3-dione; L-cysteinyl-[PqsC protein]

## Pathways
- Phenazine biosynthesis (map00405)
- Biosynthesis of secondary metabolites (map01110)

## Comment
- The enzyme, characterized from the bacterium Pseudomonas aeruginosa, is a heterodimeric complex. The PqsC subunit acquires an octanoyl group from octanoyl-CoA and attaches it to an internal cysteine residue. Together with the PqsB subunit, the proteins catalyse the coupling of the octanoyl group with (2-aminobenzoyl)acetate, leading to decarboxylation and dehydration events that result in closure of the quinoline ring.

## Orthologs
- 2-heptyl-4(1H)-quinolone synthase subunit PqsC (pqsC, K18002)
- 2-heptyl-4(1H)-quinolone synthase subunit PqsB (pqsB, K18001)

## History
- EC 2.3.1.230 created 2013, modified 2017

## References
- Dulcey CE et al. The end of an old hypothesis: the pseudomonas signaling molecules 4-hydroxy-2-alkylquinolines derive from fatty acids, not 3-ketofatty acids. Chem Biol 20:1481-91 (2013) PMID:24239007
- Drees SL et al. PqsBC, a Condensing Enzyme in the Biosynthesis of the Pseudomonas aeruginosa Quinolone Signal: CRYSTAL STRUCTURE, INHIBITION, AND REACTION MECHANISM. J Biol Chem 291:6610-24 (2016) PMID:26811339
